# CD247
Organism: Homo sapiens

Complexes listed under this subunit:
- CD247 x2 [PDB; PDB:2hac]
- PTPRC x2, CD247 x2 [PDB; PDB:1ygr]
- CD247, ZAP70 [PDB; PDB:2oq1, PDB:4xz1]
- NCR3-CD247 complex: NCR3, CD247 [CORUM, Compleat; PMID 15821739]